Curated chemical-gene interactions, Comparative Toxicogenomics Database
Organism: Mus musculus

The compound results in increased activity of protein:
- CYP2B6, CYP2C19, CYP2D6 (PMID 35914676)

The compound results in decreased activity of protein:
- Cyp1a2 (PMID 35914676)

The compound results in increased expression of protein:
- Gpt (PMID 36502556)

Effects on cell and tissue processes:
- the compound affects biotin metabolic process, in Liver (PMID 36502556)
- [the compound affects biotin metabolic process] which results in decreased abundance of desthiobiotin, in Liver (PMID 36502556)
- the compound affects carboxylic acid metabolic process, in Liver (PMID 36502556)
- [the compound affects carboxylic acid metabolic process] which results in increased abundance of traumatic acid, in Liver (PMID 36502556)
- the compound affects carnitine metabolic process, in Liver (PMID 36502556)
- [the compound affects carnitine metabolic process] which results in increased abundance of propionylcarnitine, in Liver (PMID 36502556)
- the compound affects fatty acid metabolic process, in Liver (PMID 36502556)
- [the compound affects fatty acid metabolic process] which results in decreased abundance of 13-hydroxy-9,11-octadecadienoic acid, in Liver (PMID 36502556)
- [the compound affects fatty acid metabolic process] which results in decreased abundance of 16-hydroxy-5,8,11,14-eicosatetraenoic acid, in Liver (PMID 36502556)
- [the compound affects fatty acid metabolic process] which results in decreased abundance of 5-oxo-6,8,11,14-eicosatetraenoic acid, in Liver (PMID 36502556)
- [the compound affects fatty acid metabolic process] which results in decreased abundance of 8,11,14-Eicosatrienoic Acid, in Liver (PMID 36502556)
- [the compound affects fatty acid metabolic process] which results in decreased abundance of erucic acid, in Liver (PMID 36502556)
- [the compound affects fatty acid metabolic process] which results in decreased abundance of hexadecanedioic acid, in Liver (PMID 36502556)
- [the compound affects fatty acid metabolic process] which results in decreased abundance of isovaleric acid, in Liver (PMID 36502556)
- [the compound affects fatty acid metabolic process] which results in decreased abundance of thermozymocidin, in Liver (PMID 36502556)
- [the compound affects fatty acid metabolic process] which results in increased abundance of 11,12-dihydroxyeicosatrienoic acid, in Liver (PMID 36502556)
- [the compound affects fatty acid metabolic process] which results in increased abundance of 8,9-epoxyeicosatrienoic acid, in Liver (PMID 36502556)
- [the compound affects fatty acid metabolic process] which results in increased abundance of Palmitic Acid, in Liver (PMID 36502556)
- [the compound affects fatty acid metabolic process] which results in increased abundance of palmitoleic acid, in Liver (PMID 36502556)
- the compound affects glycoside metabolic process, in Liver (PMID 36502556)
- [the compound affects glycoside metabolic process] which results in increased abundance of oleuropein, in Liver (PMID 36502556)
- the compound results in decreased lipid droplet formation, in Liver (PMID 36502556)
- the compound affects lipid metabolic process, in Liver (PMID 36502556)
- [the compound affects lipid metabolic process] which results in decreased abundance of Glycerylphosphorylcholine, in Liver (PMID 36502556)
- the compound affects prostaglandin metabolic process, in Liver (PMID 36502556)
- [the compound affects prostaglandin metabolic process] which results in decreased abundance of 15-deoxy-delta(12,14)-prostaglandin J2, in Liver (PMID 36502556)
- [the compound affects prostaglandin metabolic process] which results in decreased abundance of 15-keto-13,14-dihydroprostaglandin E2, in Liver (PMID 36502556)
- [the compound affects prostaglandin metabolic process] which results in decreased abundance of 2,3-dinor-8-iso-prostaglandin-F(2alpha), in Liver (PMID 36502556)
- [the compound affects prostaglandin metabolic process] which results in decreased abundance of Epoprostenol, in Liver (PMID 36502556)
- [the compound affects prostaglandin metabolic process] which results in increased abundance of Dinoprost, in Liver (PMID 36502556)
- the compound affects retinoid metabolic process, in Liver (PMID 36502556)
- [the compound affects retinoid metabolic process] which results in decreased abundance of 5,6-epoxyretinoic acid, in Liver (PMID 36502556)
- the compound affects steroid metabolic process, in Liver (PMID 36502556)
- [the compound affects steroid metabolic process] which results in decreased abundance of 11-dehydrocorticosterone, in Liver (PMID 36502556)
- [the compound affects steroid metabolic process] which results in decreased abundance of 21-deoxycortisol, in Liver (PMID 36502556)
- [the compound affects steroid metabolic process] which results in decreased abundance of Androsterone, in Liver (PMID 36502556)
- [the compound affects steroid metabolic process] which results in decreased abundance of methyl jasmonate, in Liver (PMID 36502556)
- [the compound affects steroid metabolic process] which results in decreased abundance of Progesterone, in Liver (PMID 36502556)
- [the compound affects steroid metabolic process] which results in increased abundance of Nandrolone, in Liver (PMID 36502556)
- the compound affects terpene metabolic process, in Liver (PMID 36502556)
- [the compound affects terpene metabolic process] which results in decreased abundance of isoalantolactone, in Liver (PMID 36502556)
- [the compound affects terpene metabolic process] which results in increased abundance of capsidiol, in Liver (PMID 36502556)
- the compound affects vitamin E metabolic process, in Liver (PMID 36502556)
- [the compound affects vitamin E metabolic process] which results in decreased abundance of alpha-Tocopherol, in Liver (PMID 36502556)
- [the compound affects vitamin E metabolic process] which results in decreased abundance of Danazol, in Liver (PMID 36502556)
- [the compound affects vitamin E metabolic process] which results in decreased abundance of Dehydroepiandrosterone, in Liver (PMID 36502556)

Compound: Heroin (MeSH D003932)
